A KEGG ortholog group

Pathways
- EGFR tyrosine kinase inhibitor resistance (map01521)
- Platinum drug resistance (map01524)
- Ras signaling pathway (map04014)
- NF-kappa B signaling pathway (map04064)
- p53 signaling pathway (map04115)
- Mitophagy - animal (map04137)
- Autophagy - animal (map04140)
- PI3K-Akt signaling pathway (map04151)
- Apoptosis (map04210)
- Apoptosis - multiple species (map04215)
- NOD-like receptor signaling pathway (map04621)
- JAK-STAT signaling pathway (map04630)
- Parkinson disease (map05012)
- Amyotrophic lateral sclerosis (map05014)
- Pathways of neurodegeneration - multiple diseases (map05022)
- Shigellosis (map05131)
- Toxoplasmosis (map05145)
- Measles (map05162)
- Human T-cell leukemia virus 1 infection (map05166)
- Herpes simplex virus 1 infection (map05168)
- Human immunodeficiency virus 1 infection (map05170)
- Pathways in cancer (map05200)
- Transcriptional misregulation in cancer (map05202)
- Pancreatic cancer (map05212)
- Chronic myeloid leukemia (map05220)
- Small cell lung cancer (map05222)
- Hepatocellular carcinoma (map05225)
- Lipid and atherosclerosis (map05417)

Functional classification
- KEGG Orthology (KO) > Brite Hierarchies > Protein families: metabolism > Protein phosphatases and associated proteins
- KEGG Orthology (KO) > Brite Hierarchies > Protein families: genetic information processing > Chromosome and associated proteins
- KEGG Orthology (KO) > Brite Hierarchies > Protein families: signaling and cellular processes > Transporters
- Protein phosphatases and associated proteins > Protein serine/threonine phosphatases > Phosphoprotein phosphatases (PPPs) > Protein phosphatase-1 > PP1-interacting proteins (PIPs)
- Chromosome and associated proteins > Eukaryotic type > Centrosome formation proteins > Other centrosome associated proteins
- Transporters > Other transporters > Pores ion channels

This ortholog is Bcl-2-like 1 (apoptosis regulator Bcl-X).
KEGG ortholog K04570
Symbol: BCL2L1, bcl-xL

Genes in model organisms
- Homo sapiens (human): BCL2L1
- Mus musculus (house mouse): Bcl2l1
- Rattus norvegicus (rat): Bcl2l1
- Danio rerio (zebrafish): bcl2l1

Cross-references
- TC: 1.A.21.1.1 1.A.21.1.6

References
- Kim R. Unknotting the roles of Bcl-2 and Bcl-xL in cell death. Biochem Biophys Res Commun 333:336-43 (2005) doi:10.1016/j.bbrc.2005.04.161
- Boise LH et al. bcl-x, a bcl-2-related gene that functions as a dominant regulator of apoptotic cell death. Cell 74:597-608 (1993) PMID:8358789
- Terrano DT et al. Cyclin-dependent kinase 1-mediated Bcl-xL/Bcl-2 phosphorylation acts as a functional link coupling mitotic arrest and apoptosis. Mol Cell Biol 30:640-56 (2010) doi:10.1128/MCB.00882-09
